Organism: Mus musculus
Source: MitoCarta3.0 (Rath et al. 2021, PMID:33174596)

Members (354):
Uqcrc2, Ndufa6, Slc25a42, Coq4, Cox4i2, Abcb8, Prkaca, Timm9, Dhrs1, Uqcc2, Sco1, Cox16, Ndufaf1, Slc25a15, Uqcr11, Timm17b, Timm29, Ndufv1, Aldh6a1, Foxred1, Fdps, Ndufs5, Coq9, Ndufv3, Pdss2,
Ndufs6, Fech, Timm8b, Cox11, Pdss1, Ghitm, Cpox, Slc25a26, Spg7, Phb2, Surf1, Apoo, Slc8b1, Cox6a1, Abcb10, Phb1, Slc25a37, Slc25a51, Ckmt1, Uqcrq, Slc25a43, Atp5mk, Tmem11, Ucp1, Dmac1,
Yme1l1, Pdk4, Nnt, Got2, Sfxn2, Stoml2, Micos13, Slc25a32, Cox6a2, Micu2, Cox4i1, Ndufa11, Ndufb10, Mcub, Ndufaf5, Tmem186, Atp5mj, Mims1, Mims2, Acadvl, Pgs1, Micos10, Cox7a2, Oma1, L2hgdh,
Higd1a, Sphkap, Cyp11b2, Pdp1, Immt, Letm2, Tmem70, Sfxn3, Slc25a11, Uqcrfs1, Coxfa4, Slc25a19, Rsad1, Cyp27a1, Ndufv2, Micu3, Slc25a35, Slc25a53, Atad3a, Ndufb9, Coq8b, Rdh13, Slc25a44, Abcb7, Cox7b,
Bdh1, Slc25a34, Ucp2, Cox5a, Higd2a, Ckmt2, Chchd1, Slc25a5, Slc25a47, Slc25a33, Ndufc1, Htra2, mt-Nd2, Atp5mc3, mt-Nd4l, mt-Nd6, Chchd6, Timm17a, Ndufs7, Tmem126b, Tmem65, Pet100, Ndufa3, Cox7a2l, Chchd3,
Atp5mf, Sfxn4, Apool, Dmac2l, Immp2l, Mcur1, Slc25a16, Sfxn1, Uqcrh, Acss1, Dele1, Timm44, Timm23, Fastk, Uqcrc1, Cyp11b1, Coq10a, Ndufa8, Cox8c, Mpc1, Ndufc2, Slc25a3, Slc25a28, mt-Nd4, Afg3l2,
Bckdhb, Opa1, Mpv17l2, Sdhc, Rab5if, Cpt2, Timm10, Ndufaf3, Tmem143, Acad9, Atp5pf, Sphk2, Pet117, Coq6, Ndufaf6, Atp5me, Agk, Pde2a, Scp2, Atp5mg, Slc25a22, Dnajc19, Sdhd, Mpc2, Slc25a48,
Coq3, Atp5po, Mpst, Romo1, Atp5f1b, Slc30a9, Slc25a4, Dhodh, Tmem177, Slc25a21, Slc25a20, Chdh, Ndufa13, Coq8a, Timmdc1, Ptpmt1, Mcu, Ndufa10, Plscr3, Cox8b, Pnkd, mt-Nd5, Sdha, Ndufs3, Mrs2,
Cyp24a1, Sdhb, Chpt1, Coa8, mt-Atp6, Slc25a36, Letm1, Parl, Afg1l, Pisd, Uqcrb, Ptges2, Ldhd, Slc25a18, Smdt1, Ndufb11, Atp5f1e, Ndufs8, Ndufb4, Atp5pb, Slc25a38, Micu1, Dnajc30, Ndufa12, Slc25a45,
Acot9, Cox15, Bckdha, Slc25a23, Prodh, Slc25a24, Cox6c, Ndufb8, Efhd1, Ecsit, Ndufb2, Slc25a1, Timm21, Slc25a27, Sfxn5, Slc25a14, Antkmt, Ucp3, Gpx4, Mpc1l, Ndufa5, Slc25a41, Coq10b, Smim20, Ndufaf7,
Ndufab1, Ndufs4, Afg3l1, Slc25a40, Bco2, Ndufb7, Cox7a1, Cyp11a1, Nme4, Aifm1, Ndufa9, Naxd, Pxmp2, Oxa1l, Dmac2, Ccdc51, Ndufb5, Pnpla8, Ndufa2, Cox20, Ppox, Noa1, Atp5mc2, Ndufs2, Sco2,
Immp1l, mt-Co3, Tmem14c, Ndufaf4, Cox6b2, Atp5f1a, Cox18, Cyc1, Hadhb, Crat, Cox14, Rmnd1, mt-Nd3, Cox8a, mt-Nd1, Cox10, Crls1, Gls, mt-Co2, Ttc19, Atp5f1c, Slc25a12, Slc25a39, Timm8a1, Coq2,
Cox7c, Fam162a, Slc25a13, Coq7, Pam16, Atp5mc1, mt-Cytb, Coa3, mt-Atp8, Timm10b, Cox6b1, Prodh2, Acadl, Ndufa1, Slc25a25, Tmem126a, Ndufaf2, Uqcc3, Slc25a10, Acad11, Cyp27b1, Slc25a31, Etfdh, Slc25a29, Gpd2,
Ndufb6, Atpsckmt, Ccdc90b, Uqcc1, Them4, Tamm41, Timm13, mt-Co1, Ndufs1, Mpv17, Atp5pd, Uqcr10, Cox5b, Timm22, Ndufb3, Dnajc15, Aifm3, Exog, Ndufa7, Sqor, Mpv17l, Bcs1l, Slc25a30, Coq5, Adck2,
Hadha, Atp5f1d, Timm50, Slc25a2

Mitochondrial pathway: Mitochondrial inner membrane
Parent terms: is a MitoCarta3.0 mitochondrial proteome
